Folic Acid (part 2 of 2)
Rattus norvegicus, Comparative Toxicogenomics Database, MeSH D005492

- Folic Acid inhibits the reaction [amyloid beta-protein (31-35) results in increased expression of RIPK3 mRNA] (PMID 21205217)
- [Methionine deficiency co-treated with Choline deficiency] inhibits the reaction [Folic Acid deficiency results in increased expression of RNASE4 protein] (PMID 19566968)
- [Folic Acid deficiency co-treated with Methionine deficiency co-treated with Choline deficiency] results in increased expression of S100A8 protein (PMID 19566968)
- SLC19A1 protein affects the uptake of Folic Acid (PMID 16495369)
- [Folic Acid affects the susceptibility to Fructose] which affects the expression of SLC46A1 mRNA (PMID 31612177)
- SLC46A1 protein results in increased transport of Folic Acid (PMID 18174275)
- Sulfasalazine inhibits the reaction [SLC46A1 protein results in increased transport of Folic Acid] (PMID 18174275)
- Sulfobromophthalein inhibits the reaction [SLC46A1 protein results in increased transport of Folic Acid] (PMID 18174275)
- [Methionine deficiency co-treated with Choline deficiency] inhibits the reaction [Folic Acid deficiency results in increased expression of ST13 protein] (PMID 19566968)
- [Methionine co-treated with Betaine co-treated with Choline co-treated with Folic Acid] inhibits the reaction [Carbon Tetrachloride results in increased expression of TAB1 mRNA] (PMID 39736447)
- [Methionine co-treated with Betaine co-treated with Choline co-treated with Folic Acid] inhibits the reaction [Carbon Tetrachloride results in increased expression of TIMP1 mRNA] (PMID 39736447)
- [Methionine co-treated with Betaine co-treated with Choline co-treated with Folic Acid] inhibits the reaction [Carbon Tetrachloride results in increased expression of TLR4 mRNA] (PMID 39736447)
- [Folic Acid co-treated with Vitamin B 12] inhibits the reaction [Arsenic Trioxide results in increased expression of TNF protein] (PMID 16214333)
- [Melatonin co-treated with Folic Acid] inhibits the reaction [Carbon Tetrachloride results in increased expression of TNF mRNA] (PMID 23374533)
- [Methionine co-treated with Betaine co-treated with Choline co-treated with Folic Acid] inhibits the reaction [Carbon Tetrachloride results in increased expression of TNF mRNA] (PMID 39736447)
- [Folic Acid co-treated with Isoflavones] results in decreased expression of TP53 protein (PMID 20060418)
- Folic Acid inhibits the reaction [1,2-Dimethylhydrazine results in decreased methylation of TP53 exon] (PMID 8863662)
- [Methionine deficiency co-treated with Choline deficiency] inhibits the reaction [Folic Acid deficiency results in increased expression of TUBB5 protein] (PMID 19566968)
- [Folic Acid deficiency co-treated with Methionine deficiency co-treated with Choline deficiency] results in increased expression of UBE2N protein (PMID 19566968)
- [Folic Acid deficiency co-treated with Methionine deficiency co-treated with Choline deficiency] results in increased expression of UBXN1 protein (PMID 19566968)
- [Folic Acid deficiency co-treated with Methionine deficiency co-treated with Choline deficiency] results in increased expression of UROC1 protein (PMID 19566968)

Effects on cell and tissue processes:
- Folic Acid inhibits the reaction [acetamiprid results in increased alkaline phosphatase activity], in Serum (PMID 35124148)
- Folic Acid inhibits the reaction [Homocysteine results in increased alkaline phosphatase activity], in Plasma (PMID 33788065)
- Folic Acid inhibits the reaction [phenylhydrazine results in increased alkaline phosphatase activity], in Plasma (PMID 33788065)
- Folic Acid inhibits the reaction [[Homocysteine co-treated with Sodium Glutamate] results in increased apoptotic process] (PMID 22169520)
- [Vitamin E co-treated with Folic Acid] inhibits the reaction [Hydrogen Peroxide results in increased apoptotic process], in Endometrium, Stromal Cells (PMID 28849685)
- Folic Acid affects the reaction [[phenylhydrazine affects bilirubin transport] which results in increased abundance of Bilirubin], in Blood (PMID 33788065)
- Folic Acid inhibits the reaction [[Homocysteine affects bilirubin transport] which results in increased abundance of Bilirubin], in Blood (PMID 33788065)
- [Methionine co-treated with Betaine co-treated with Choline co-treated with Folic Acid] inhibits the reaction [[[Carbon Tetrachloride results in increased detection of oxidative stress] which results in decreased catalase activity] which results in decreased activity of CAT protein], in Liver (PMID 39736447)
- [Vitamin E co-treated with Folic Acid] inhibits the reaction [Hydrogen Peroxide results in decreased cell adhesion], in Endometrium, Stromal Cells (PMID 28849685)
- Folic Acid inhibits the reaction [acetamiprid results in increased cell death], in Liver, Hepatocytes (PMID 35124148)
- Folic Acid results in increased cell growth, in Viscera, Adipocytes (PMID 31612177)
- Folic Acid deficiency results in decreased cell population proliferation, in Embryo, Mammalian, Telencephalon, Neurons, Cell Line (PMID 20534379)
- Folic Acid results in increased cell population proliferation, in Embryo, Mammalian, Neural Stem Cells, Spheroids, Cellular (PMID 20838574)
- [Glycine co-treated with Adenosine co-treated with Thymidine] inhibits the reaction [Folic Acid deficiency results in decreased cell population proliferation], in Embryo, Mammalian, Telencephalon, Neurons, Cell Line (PMID 20534379)
- [Vitamin E co-treated with Folic Acid] inhibits the reaction [Hydrogen Peroxide results in decreased cell redox homeostasis], in Endometrium, Stromal Cells (PMID 28849685)
- Folic Acid inhibits the reaction [amyloid beta-protein (31-35) affects cellular calcium ion homeostasis], in Cerebral Cortex, Neurons, Cells, Cultured, Intracellular Space (PMID 21205217)
- [Genistein co-treated with Folic Acid] inhibits the reaction [amyloid beta-protein (31-35) affects cellular calcium ion homeostasis], in Cerebral Cortex, Neurons, Cells, Cultured, Intracellular Space (PMID 21205217)
- Folic Acid deficiency results in decreased cellular metabolic process, in Neural Stem Cells, Cells, Cultured (PMID 24629913)
- Folic Acid inhibits the reaction [acetamiprid results in decreased cellular metabolic process], in Epididymis, Spermatozoa (PMID 35124148)
- Folic Acid inhibits the reaction [amyloid beta-protein (31-35) results in decreased cellular metabolic process], in Cerebral Cortex, Neurons, Cells, Cultured (PMID 21205217)
- Folic Acid results in increased cellular metabolic process, in Neural Stem Cells, Cells, Cultured (PMID 24629913)
- [Genistein co-treated with Folic Acid] inhibits the reaction [amyloid beta-protein (31-35) results in decreased cellular metabolic process], in Cerebral Cortex, Neurons, Cells, Cultured (PMID 21205217)
- pyrimidin-2-one beta-ribofuranoside inhibits the reaction [Folic Acid results in increased cellular metabolic process], in Neural Stem Cells, Cells, Cultured (PMID 24629913)
- [Folic Acid co-treated with Melatonin] inhibits the reaction [[Carbon Tetrachloride affects cholesterol metabolic process] which results in increased abundance of Cholesterol], in Plasma (PMID 23374533)
- Folic Acid inhibits the reaction [acetamiprid results in increased collagen fibril organization], in Liver (PMID 35124148)
- Folic Acid inhibits the reaction [acetamiprid results in increased collagen fibril organization], in Kidney (PMID 35124148)
- [Methionine co-treated with Betaine co-treated with Choline co-treated with Folic Acid] inhibits the reaction [Carbon Tetrachloride results in increased collagen fibril organization], in Liver (PMID 39736447)
- [Methionine co-treated with Betaine co-treated with Choline co-treated with Folic Acid] inhibits the reaction [[Carbon Tetrachloride results in increased detection of oxidative stress] which results in decreased abundance of Glutathione], in Liver (PMID 39736447)
- [Methionine co-treated with Betaine co-treated with Choline co-treated with Folic Acid] inhibits the reaction [[Carbon Tetrachloride results in increased detection of oxidative stress] which results in decreased superoxide dismutase activity], in Liver (PMID 39736447)
- [Methionine co-treated with Betaine co-treated with Choline co-treated with Folic Acid] inhibits the reaction [[Carbon Tetrachloride results in increased detection of oxidative stress] which results in increased abundance of Malondialdehyde], in Liver (PMID 39736447)
- [Methionine co-treated with Betaine co-treated with Choline co-treated with Folic Acid] inhibits the reaction [[Carbon Tetrachloride results in increased detection of oxidative stress] which results in increased abundance of Nitrites], in Liver (PMID 39736447)
- Folic Acid affects DNA methylation on cytosine within a CG sequence, in Neural Stem Cells, Cells, Cultured (PMID 24629913)
- Folic Acid deficiency affects DNA methylation on cytosine within a CG sequence, in Neural Stem Cells, Cells, Cultured (PMID 24629913)
- pyrimidin-2-one beta-ribofuranoside inhibits the reaction [Folic Acid affects DNA methylation on cytosine within a CG sequence], in Neural Stem Cells, Cells, Cultured (PMID 24629913)
- Fatty Acids, Omega-3 inhibits the reaction [[[Folic Acid co-treated with Vitamin B 12 deficiency] affects fatty acid metabolic process] which results in decreased abundance of Docosahexaenoic Acids], in Liver (PMID 22133376)
- Fatty Acids, Omega-3 inhibits the reaction [[[Folic Acid co-treated with Vitamin B 12 deficiency] affects fatty acid metabolic process] which results in increased abundance of Linoleic Acid], in Liver (PMID 22133376)
- Folic Acid affects fatty acid metabolic process, in Liver (PMID 22133376)
- [Folic Acid affects fatty acid metabolic process] which results in increased abundance of Linoleic Acid, in Liver (PMID 22133376)
- [Folic Acid co-treated with Vitamin B 12 deficiency] affects fatty acid metabolic process, in Liver (PMID 22133376)
- [[Folic Acid co-treated with Vitamin B 12 deficiency] affects fatty acid metabolic process] which results in decreased abundance of Docosahexaenoic Acids, in Liver (PMID 22133376)
- [[Folic Acid co-treated with Vitamin B 12 deficiency] affects fatty acid metabolic process] which results in increased abundance of Linoleic Acid, in Liver (PMID 22133376)
- Folic Acid inhibits the reaction [[[Vitamin B 12 deficiency co-treated with Fatty Acids, Omega-3] affects fatty acid metabolic process] which results in decreased abundance of alpha-Linolenic Acid], in Liver (PMID 22133376)
- Acetylcysteine inhibits the reaction [[[sodium arsenite results in increased abundance of Arsenic] which affects folic acid metabolic process] which results in decreased abundance of Folic Acid], in Serum (PMID 32402895)
- Curcumin inhibits the reaction [[sodium arsenite affects folic acid metabolic process] which results in decreased abundance of Folic Acid], in Serum (PMID 31199764)
- Curcumin inhibits the reaction [[sodium arsenite affects folic acid metabolic process] which results in decreased abundance of Folic Acid], in Blood (PMID 31199764)
- [sodium arsenite affects folic acid metabolic process] which results in decreased abundance of Folic Acid, in Serum (PMID 31199764)
- [[sodium arsenite results in increased abundance of Arsenic] which affects folic acid metabolic process] which results in decreased abundance of Folic Acid, in Serum (PMID 32402895)
- Succimer inhibits the reaction [[[sodium arsenite results in increased abundance of Arsenic] which affects folic acid metabolic process] which results in decreased abundance of Folic Acid], in Serum (PMID 32402895)
- [Fatty Acids, Omega-3 co-treated with Vitamin B 12 deficiency] inhibits the reaction [[Folic Acid affects glutathione metabolic process] which results in increased abundance of Glutathione], in Placenta (PMID 25003120)
- Folic Acid affects glutathione metabolic process, in Cerebellum (PMID 31721048)
- Folic Acid affects glutathione metabolic process, in Placenta (PMID 25003120)
- [Folic Acid affects glutathione metabolic process] which results in increased abundance of Glutathione, in Cerebellum (PMID 31721048)
- [Folic Acid affects glutathione metabolic process] which results in increased abundance of Glutathione, in Placenta (PMID 25003120)
- [Folic Acid co-treated with Genistein] inhibits the reaction [amyloid beta-protein (31-35) affects glutathione metabolic process], in Cerebral Cortex, Neurons, Cells, Cultured, Mitochondria (PMID 21205217)
- Folic Acid inhibits the reaction [amyloid beta-protein (31-35) affects glutathione metabolic process], in Cerebral Cortex, Neurons, Cells, Cultured, Mitochondria (PMID 21205217)
- Folic Acid inhibits the reaction [Nicotine results in increased glutathione metabolic process], in Islets of Langerhans, Mitochondria (PMID 29972271)
- Folic Acid inhibits the reaction [[Nicotine results in increased glutathione metabolic process] which results in decreased abundance of Glutathione], in Islets of Langerhans, Mitochondria (PMID 29972271)
- [Homocysteine co-treated with Folic Acid] affects glutathione metabolic process, in Cerebellum (PMID 31721048)
- [[Homocysteine co-treated with Folic Acid] affects glutathione metabolic process] which results in increased abundance of Glutathione, in Cerebellum (PMID 31721048)
- Vitamin B 12 deficiency inhibits the reaction [[Folic Acid affects glutathione metabolic process] which results in increased abundance of Glutathione], in Placenta (PMID 25003120)
- [Fatty Acids, Omega-3 co-treated with Folic Acid] inhibits the reaction [[Vitamin B 12 deficiency affects glycerophospholipid metabolic process] which results in increased abundance of phosphatidylethanolamine], in Placenta, Membranes (PMID 25003120)
- Fatty Acids, Omega-3 inhibits the reaction [Folic Acid promotes the reaction [[Vitamin B 12 deficiency affects glycerophospholipid metabolic process] which results in increased abundance of Phosphatidylcholines]], in Placenta, Membranes (PMID 25003120)
- Folic Acid promotes the reaction [[Vitamin B 12 deficiency affects glycerophospholipid metabolic process] which results in increased abundance of Phosphatidylcholines], in Placenta, Membranes (PMID 25003120)
- Folic Acid inhibits the reaction [acetamiprid affects hemoglobin metabolic process], in Blood (PMID 35124148)
- Folic Acid inhibits the reaction [[Methionine affects homocysteine metabolic process] which results in increased abundance of Homocysteine], in Blood (PMID 17868882)
- Folic Acid inhibits the reaction [[phenylhydrazine affects homocysteine metabolic process] which results in increased abundance of Homocysteine], in Plasma (PMID 33788065)
- [Melatonin co-treated with Folic Acid] inhibits the reaction [[Carbon Tetrachloride affects hydrogen peroxide biosynthetic process] which results in increased abundance of Hydrogen Peroxide], in Blood (PMID 23374533)
- Folic Acid inhibits the reaction [acetamiprid results in increased L-aspartate:2-oxoglutarate aminotransferase activity], in Serum (PMID 35124148)
- Folic Acid inhibits the reaction [Homocysteine results in increased L-aspartate:2-oxoglutarate aminotransferase activity], in Plasma (PMID 33788065)
- Folic Acid inhibits the reaction [phenylhydrazine results in increased L-aspartate:2-oxoglutarate aminotransferase activity], in Plasma (PMID 33788065)
- Folic Acid inhibits the reaction [acetamiprid results in increased leukocyte migration involved in inflammatory response], in Liver (PMID 35124148)
- [Methionine co-treated with Betaine co-treated with Choline co-treated with Folic Acid] inhibits the reaction [Carbon Tetrachloride results in increased leukocyte migration involved in inflammatory response], in Liver (PMID 39736447)
- [Folic Acid co-treated with Melatonin] inhibits the reaction [[Carbon Tetrachloride affects lipid catabolic process] which results in increased abundance of Malondialdehyde], in Liver (PMID 23374533)
- Folic Acid inhibits the reaction [[Homocysteine affects lipid catabolic process] which results in increased abundance of Malondialdehyde], in Cerebellum (PMID 31721048)
- Folic Acid inhibits the reaction [acetamiprid results in increased lipid droplet formation], in Liver, Hepatocytes (PMID 35124148)
- [Methionine co-treated with Betaine co-treated with Choline co-treated with Folic Acid] inhibits the reaction [Carbon Tetrachloride results in increased lipid droplet formation], in Liver (PMID 39736447)
- Folic Acid inhibits the reaction [Nicotine results in increased lipid oxidation], in Islets of Langerhans, Mitochondria (PMID 29972271)
- Folic Acid inhibits the reaction [[Nicotine results in increased lipid oxidation] which results in increased abundance of Malondialdehyde], in Islets of Langerhans, Mitochondria (PMID 29972271)
- Fatty Acids, Omega-3 inhibits the reaction [[Folic Acid co-treated with Vitamin B 12 deficiency] affects monounsaturated fatty acid metabolic process], in Liver (PMID 22133376)
- Folic Acid affects monounsaturated fatty acid metabolic process, in Liver (PMID 22133376)
- [Folic Acid co-treated with Vitamin B 12 deficiency] affects monounsaturated fatty acid metabolic process, in Liver (PMID 22133376)
- Folic Acid inhibits the reaction [acetamiprid results in increased necrotic cell death], in Liver (PMID 35124148)
- Folic Acid inhibits the reaction [acetamiprid results in increased necrotic cell death], in Kidney Tubules (PMID 35124148)
- [Methionine co-treated with Betaine co-treated with Choline co-treated with Folic Acid] inhibits the reaction [Carbon Tetrachloride results in increased necrotic cell death], in Liver (PMID 39736447)
- Folic Acid inhibits the reaction [Nicotine results in increased negative regulation of aconitate hydratase activity], in Islets of Langerhans, Mitochondria (PMID 29972271)
- Folic Acid inhibits the reaction [Nicotine results in increased negative regulation of ATPase-coupled calcium transmembrane transporter activity], in Islets of Langerhans, Mitochondria (PMID 29972271)
- Folic Acid inhibits the reaction [Nicotine results in increased negative regulation of pyruvate dehydrogenase activity], in Islets of Langerhans, Mitochondria (PMID 29972271)
- Folic Acid inhibits the reaction [Nicotine results in increased negative regulation of superoxide dismutase activity], in Islets of Langerhans, Mitochondria (PMID 29972271)
- Folic Acid inhibits the reaction [amyloid beta-protein (31-35) affects plasma membrane organization], in Cerebral Cortex, Neurons, Cells, Cultured (PMID 21205217)
- [Genistein co-treated with Folic Acid] inhibits the reaction [amyloid beta-protein (31-35) affects plasma membrane organization], in Cerebral Cortex, Neurons, Cells, Cultured (PMID 21205217)
- [Folic Acid co-treated with Vitamin B 12] inhibits the reaction [Nicotine results in increased positive regulation of apoptotic process], in Islets of Langerhans (PMID 29972271)
- Folic Acid inhibits the reaction [Methotrexate results in increased positive regulation of apoptotic process], in Neuroglia, Cell Line, Tumor (PMID 30502384)
- Folic Acid inhibits the reaction [Nicotine results in increased positive regulation of cytosolic calcium ion concentration], in Islets of Langerhans (PMID 29972271)
- Folic Acid inhibits the reaction [Nicotine results in increased positive regulation of homocysteine metabolic process], in Plasma (PMID 29972271)
- Folic Acid inhibits the reaction [[Nicotine results in increased positive regulation of homocysteine metabolic process] which results in increased abundance of Homocysteine], in Plasma (PMID 29972271)
- Folic Acid inhibits the reaction [[Homocysteine co-treated with Sodium Glutamate] results in increased positive regulation of NF-kappaB transcription factor activity] (PMID 22169520)
- Folic Acid inhibits the reaction [Nicotine results in increased positive regulation of nitric oxide biosynthetic process], in Islets of Langerhans, Mitochondria (PMID 29972271)
- Folic Acid inhibits the reaction [Nicotine results in increased positive regulation of reactive oxygen species biosynthetic process], in Islets of Langerhans, Mitochondria (PMID 29972271)
- Folic Acid inhibits the reaction [Homocysteine results in increased protein oxidation], in Cerebellum (PMID 31721048)
- Folic Acid results in decreased protein oxidation, in Cerebellum (PMID 31721048)
- Folic Acid inhibits the reaction [[amyloid beta-protein (31-35) affects reactive oxygen species metabolic process] which results in increased abundance of Reactive Oxygen Species], in Cerebral Cortex, Neurons, Cells, Cultured, Intracellular Space (PMID 21205217)
- Folic Acid inhibits the reaction [[sodium arsenite affects reactive oxygen species metabolic process] which results in increased abundance of Reactive Oxygen Species], in Myoblasts, Cardiac, Cell Line (PMID 33360347)
- [Genistein co-treated with Folic Acid] inhibits the reaction [[amyloid beta-protein (31-35) affects reactive oxygen species metabolic process] which results in increased abundance of Reactive Oxygen Species], in Cerebral Cortex, Neurons, Cells, Cultured, Intracellular Space (PMID 21205217)
- [Folic Acid co-treated with Genistein] inhibits the reaction [amyloid beta-protein (31-35) affects regulation of mitochondrial membrane potential], in Cerebral Cortex, Neurons, Cells, Cultured, Mitochondria (PMID 21205217)
- Folic Acid inhibits the reaction [amyloid beta-protein (31-35) affects regulation of mitochondrial membrane potential], in Cerebral Cortex, Neurons, Cells, Cultured, Mitochondria (PMID 21205217)
- [Folic Acid co-treated with Vitamin B 12] inhibits the reaction [Rotenone results in decreased response to environmental enrichment], in Pars Compacta (PMID 36553663)
- Folic Acid inhibits the reaction [acetamiprid results in decreased sperm motility], in Epididymis, Spermatozoa (PMID 35124148)
- Folic Acid results in increased sperm motility, in Epididymis, Spermatozoa (PMID 35124148)
- [Methionine co-treated with Betaine co-treated with Choline co-treated with Folic Acid] inhibits the reaction [Carbon Tetrachloride results in decreased superoxide dismutase activity], in Liver (PMID 39736447)
- Folic Acid inhibits the reaction [[acetamiprid affects testosterone biosynthetic process] which results in decreased abundance of Testosterone], in Serum (PMID 35124148)
- [Choline co-treated with Betaine co-treated with Vitamin B 12 co-treated with Folic Acid] inhibits the reaction [[Dietary Fats co-treated with Dietary Sucrose] results in increased triglyceride biosynthetic process], in Liver (PMID 22648174)
- [Folic Acid co-treated with Melatonin] inhibits the reaction [[Carbon Tetrachloride affects triglyceride metabolic process] which results in increased abundance of Triglycerides], in Plasma (PMID 23374533)
- Folic Acid inhibits the reaction [[Carbon Tetrachloride affects triglyceride metabolic process] which results in increased abundance of Triglycerides], in Plasma (PMID 23374533)
- [Folic Acid co-treated with acetamiprid] affects urea metabolic process, in Serum (PMID 35124148)
- [[Folic Acid co-treated with acetamiprid] affects urea metabolic process] which results in decreased abundance of Urea, in Serum (PMID 35124148)
- [Folic Acid co-treated with Melatonin] inhibits the reaction [[Carbon Tetrachloride affects urea metabolic process] which results in increased abundance of Urea], in Plasma (PMID 23374533)
- Folic Acid inhibits the reaction [[Carbon Tetrachloride affects urea metabolic process] which results in increased abundance of Urea], in Plasma (PMID 23374533)
- [Polysaccharides affects vitamin biosynthetic process] which results in increased abundance of Folic Acid, in Serum (PMID 31163222)
- Polysaccharides inhibits the reaction [[sodium arsenite affects vitamin biosynthetic process] which results in decreased abundance of Folic Acid], in Serum (PMID 31163222)
- [sodium arsenite affects vitamin biosynthetic process] which results in decreased abundance of Folic Acid, in Serum (PMID 31163222)
- Succimer inhibits the reaction [[sodium arsenite affects vitamin biosynthetic process] which results in decreased abundance of Folic Acid], in Serum (PMID 31163222)
